2-O-acetyl-3-O-trans-coutarate biosynthesis

Source: MetaCyc pathway diagram

Identifier: PWY-7460

Processes:
1. 1-O-(4-coumaroyl)-β-D-glucose + meso-tartrate => trans-coutarate + D-glucopyranose
   catalysed by: meso-tartrate p-coumaroyltransferase
2. trans-coutarate + acetyl-CoA => coenzyme A + 2-O-acetyl-3-O-trans-coutarate
   catalysed by: trans-coutarate acetyltransferase
